Reaction: glycine (MNXM29) + R-S-Alanine (MNXM726966) = R-S-Alanylglycine (MNXM726751)
Not balanced or not checked.
Compounds:
- glycine (MNXM29; chebi:57305), C2H5NO2, charge 0, SMILES [NH3+]CC(=O)[O-]
- R-S-Alanine (MNXM726966; seedM:cpd29820)
- R-S-Alanylglycine (MNXM726751; seedM:cpd12762)

The same reaction in each source database:
- ModelSEED: R-S-Alanylglycine = Glycine + R-S-Alanine

Names: peptidase M1 family protein; R_R04951_c; leucyl aminopeptidase; PepB aminopeptidase
EC numbers: 3.4.11.1 (leucyl aminopeptidase); 3.4.11.23 (PepB aminopeptidase); 3.4.13.3 (Transferred entry: 3.4.13.18 and 3.4.13.20)
Source identifiers: ModelSEED rxn31267
MetaNetX MNXR179716
